EC 3.5.3.8: formimidoylglutamase (BRENDA)
Reaction: N-formimidoyl-L-glutamate + H2O = L-glutamate + Formamide
Class: Hydrolases > Acting on carbon-nitrogen bonds, other than peptide bonds > In linear amidines
Synonyms: FIGase, formimidoyl-L-glutamate formiminohydrolase, formiminoglutamase, Formiminoglutamate hydrolase, formylglutamate amidohydrolase, N-formimino-L-glutamate formiminohydrolase, N-formiminoglutamate hydrolase
BRENDA pathways: histidine metabolism
KEGG pathways: Histidine metabolism
MetaCyc pathways: L-histidine degradation I

Protein in Trypanosoma cruzi: Tc00.1047053507031.90 (Q4DSA0) [Hai 2013]
Natural substrates and products in Trypanosoma cruzi: N-formimidoyl-L-glutamate + H2O -> L-glutamate + formamide [Hai 2013]
Substrates and products in Trypanosoma cruzi: no activity with L-arginine, agmatine, L-acetylarginine, alpha-guanidinoglutaric acid, L-homoarginine, L-2-amino-3-guanidinopropionic acid, 3-guanidinopropionic acid, and 4-guanidinobutyric acid [Hai 2013]
Metals and ions in Trypanosoma cruzi: Mn2+ (contains two Mn2+) [Hai 2013]
KM in Trypanosoma cruzi: 9 mM for N-formimidoyl-L-glutamate (mutant enzyme R144E, at pH 8.5 and 22°C) [Hai 2013]; 20 mM for N-formimidoyl-L-glutamate (mutant enzyme N114H, at pH 8.5 and 22°C) [Hai 2013]; 40 mM for N-formimidoyl-L-glutamate (wild type enzyme, at pH 8.5 and 22°C) [Hai 2013]; 90 mM for N-formimidoyl-L-glutamate (mutant enzyme R144A, at pH 8.5 and 22°C) [Hai 2013]; 160 mM for N-formimidoyl-L-glutamate (mutant enzyme R144K, at pH 8.5 and 22°C) [Hai 2013]
kcat in Trypanosoma cruzi: 0.05 s-1 for N-formimidoyl-L-glutamate (mutant enzyme R144E, at pH 8.5 and 22°C) [Hai 2013]; 3.2 s-1 for N-formimidoyl-L-glutamate (mutant enzyme R144A, at pH 8.5 and 22°C) [Hai 2013]; 80 s-1 for N-formimidoyl-L-glutamate (mutant enzyme N114H, at pH 8.5 and 22°C) [Hai 2013]; 190 s-1 for N-formimidoyl-L-glutamate (mutant enzyme R144K, at pH 8.5 and 22°C) [Hai 2013]; 200 s-1 for N-formimidoyl-L-glutamate (wild type enzyme, at pH 8.5 and 22°C) [Hai 2013]
kcat/KM in Trypanosoma cruzi: 0.0052 mM-1 s-1 for N-formimidoyl-L-glutamate (mutant enzyme R144E, at pH 8.5 and 22°C) [Hai 2013]; 0.037 mM-1 s-1 for N-formimidoyl-L-glutamate (mutant enzyme R144A, at pH 8.5 and 22°C) [Hai 2013]; 1.2 mM-1 s-1 for N-formimidoyl-L-glutamate (mutant enzyme R144K, at pH 8.5 and 22°C) [Hai 2013]; 3.4 mM-1 s-1 for N-formimidoyl-L-glutamate (mutant enzyme N114H, at pH 8.5 and 22°C) [Hai 2013]; 5.2 mM-1 s-1 for N-formimidoyl-L-glutamate (wild type enzyme, at pH 8.5 and 22°C) [Hai 2013]
Variants in Trypanosoma cruzi: N114H (the mutant exhibits 35% loss of catalytic efficiency compared to the wild type enzyme) [Hai 2013]; R144A (the mutant exhibits 99.3% loss of catalytic efficiency compared to the wild type enzyme) [Hai 2013]; R144E (the mutant exhibits 99.9% loss of catalytic efficiency compared to the wild type enzyme) [Hai 2013]; R144K (the mutant exhibits 77% loss of catalytic efficiency compared to the wild type enzyme) [Hai 2013]
Subunits in Trypanosoma cruzi: trimer [Hai 2013]
Crystal structure in Trypanosoma cruzi: hanging drop vapor diffusion method, using 25% PEG (w/v) 3350, 0.1 M sodium acetate (pH 4.6) [Hai 2013]
Cloning in Trypanosoma cruzi: expressed in Escherichia coli BL21(DE3) cells [Hai 2013]
Purification in Trypanosoma cruzi: Talon column chromatography and Q-HP anion exchange column chromatography [Hai 2013]
Names used in Trypanosoma cruzi: FIGase [Hai 2013]; formiminoglutamase [Hai 2013]; N-formimino-L-glutamate formiminohydrolase [Hai 2013]

Protein in Pseudomonas putida: studied in [Consevage 1985, Hu 1987]
Natural substrates and products in Pseudomonas putida: N-formimidoyl-L-glutamate + H2O -> L-glutamate + formamide [Consevage 1985, Hu 1987]
Metals and ions in Pseudomonas putida: Ca2+ [Hu 1987]; Cd2+ [Hu 1987]; Co2+ [Hu 1987]; Fe2+ [Hu 1987]; Mg2+ [Hu 1987]; Mn2+ [Hu 1987]; Ni2+ [Hu 1987]; Zn2+ [Hu 1987]
Inhibitors (-) in Pseudomonas putida: N-acetyl-L-glutamate (competitive inhibitor) [Hu 1987]; N-formyl-L-aspartate (competitive inhibitor) [Hu 1987]
KM in Pseudomonas putida: 14 mM for N-formimidoyl-L-glutamate [Hu 1987]
Specific activity in Pseudomonas putida: 100 µmol/min/mg [Hu 1987]
Subunits in Pseudomonas putida: monomer (1 * 50000, SDS-PAGE) [Hu 1987]
Molecular weight in Pseudomonas putida: 50000 Da (gel filtration) [Hu 1987]
pH optimum in Pseudomonas putida: 7-8 [Hu 1987]
Temperature optimum in Pseudomonas putida: 30 °C (assay at) [Hu 1987]
Cloning in Pseudomonas putida: expression in Escherichia coli [Consevage 1985, Hu 1987]

Protein in Bacillus subtilis: studied in [Kaminskas 1970, Magasanik 1971]
Natural substrates and products in Bacillus subtilis: N-formimidoyl-L-glutamate + H2O -> L-glutamate + formamide [Kaminskas 1970, Magasanik 1971]
Cofactors in Bacillus subtilis: glutathione [Kaminskas 1970]
Metals and ions in Bacillus subtilis: Mn2+ [Kaminskas 1970]
KM in Bacillus subtilis: 39 mM for N-formimidoyl-L-glutamate (pH 7.4) [Kaminskas 1970]; 530 mM for N-formimidoyl-L-glutamate (pH 7.8) [Kaminskas 1970]
Specific activity in Bacillus subtilis: 4.3 µmol/min/mg [Kaminskas 1970, Magasanik 1971]
Molecular weight in Bacillus subtilis: 220000 Da (ultracentrifugation) [Kaminskas 1970]
pH optimum in Bacillus subtilis: 8.7 [Kaminskas 1970]
Temperature optimum in Bacillus subtilis: 37 °C (assay at) [Magasanik 1971]
Thermal stability in Bacillus subtilis: 37 °C (90 min, 32% loss in activity) [Kaminskas 1970]; 54 °C (15 min, 67% loss in activity) [Kaminskas 1970]; 80 °C (15 min, totally inactivated) [Kaminskas 1970]
Purification in Bacillus subtilis: partial purification [Kaminskas 1970]

Protein in Klebsiella aerogenes: studied in [Lund 1965]
Natural substrates and products in Klebsiella aerogenes: N-formimidoyl-L-glutamate + H2O -> L-glutamate + formamide [Lund 1965]
Cofactors in Klebsiella aerogenes: glutathione [Lund 1965]
Metals and ions in Klebsiella aerogenes: Mn2+ [Lund 1965]
Inhibitors (-) in Klebsiella aerogenes: EDTA [Lund 1965]
Specific activity in Klebsiella aerogenes: 0.028 µmol/min/mg [Lund 1965]
pH optimum in Klebsiella aerogenes: 8.5 [Lund 1965]
Temperature optimum in Klebsiella aerogenes: 37 °C (assay at) [Lund 1965]
Storage in Klebsiella aerogenes: -10°C, 10 days, 75% in activity are lost [Lund 1965]
Purification in Klebsiella aerogenes: partial purification [Lund 1965]

Protein in Pseudomonas aeruginosa: hutF (Q9HU77) [Fedorov 2015]
Natural substrates and products in Pseudomonas aeruginosa: N-formimidoyl-L-glutamate + H2O -> L-glutamate + formamide [Fedorov 2015]
Metals and ions in Pseudomonas aeruginosa: Zn2+ (the active site of Pa5106 contains a single zinc atom that is coordinated by His56, His58, His232, and Asp320. The nucleophilic solvent water molecule coordinates with the zinc atom at a distance of 2.0 A and is hydrogen bonded to Asp320 and His269) [Fedorov 2015]
Inhibitors (-) in Pseudomonas aeruginosa: N-formimino-L-aspartate [Fedorov 2015]; N-guanidino-L-glutaric acid [Fedorov 2015]
Function in Pseudomonas aeruginosa: metabolism (the enzyme is involved in the histidine degradation pathway) [Fedorov 2015]
Crystal structure in Pseudomonas aeruginosa: hanging drop method at room temperature, the crystal structure of the enzyme is determined in the presence of the inhibitors N-formimino-L-aspartate and N-guanidino-L-glutaric acid at resolutions of 1.9 and 1.4 A, respectively [Fedorov 2015]
Names used in Pseudomonas aeruginosa: HutF [Fedorov 2015]; N-formimino-L-glutamate iminohydrolase [Fedorov 2015]

Protein in Vibrio cholerae: hutG (Q9KSQ2) [Veeraragavan 2017]
Metals and ions in Vibrio cholerae: the enzyme does not contain bound metal ions [Veeraragavan 2017]
Inhibitors (-) in Vibrio cholerae: 2-ethyl-4-methylimidazole [Veeraragavan 2017]
Function in Vibrio cholerae: metabolism (the enzyme is involved in degradation of histidine) [Veeraragavan 2017]
Names used in Vibrio cholerae: FIGase [Veeraragavan 2017]

Protein in Homo sapiens: studied in [Cooperman 1985]
Natural substrates and products in Homo sapiens: N-formimidoyl-L-glutamate + H2O -> L-glutamate + formamide [Cooperman 1985]
Cofactors in Homo sapiens: tetrahydrofolate [Cooperman 1985]

Protein in Vibrio alginolyticus: studied in [Bowden 1982, Bodasing 1983]
Natural substrates and products in Vibrio alginolyticus: N-formimidoyl-L-glutamate + H2O -> L-glutamate + formamide [Bowden 1982, Bodasing 1983]
Substrates and products in Vibrio alginolyticus: N-formimidoyl-L-glutamate + H2O -> L-glutamate + formamide [Bodasing 1983]

Protein in Salmonella enterica subsp. enterica serovar Typhimurium: studied in [Smith 1971]
Natural substrates and products in Salmonella enterica subsp. enterica serovar Typhimurium: N-formimidoyl-L-glutamate + H2O -> L-glutamate + formamide [Smith 1971]

Protein in Cupriavidus necator: studied in [Schlesier 1982]
Natural substrates and products in Cupriavidus necator: N-formimidoyl-L-glutamate + H2O -> L-glutamate + formamide (together with N-formylglutamate hydrolase (EC 3.5.1.68) the substrates are degraded to glutamate, formate and ammonium) [Schlesier 1982]

Protein in Pseudomonas aeruginosa ATCC 15692: hutF (Q9HU77) [Fedorov 2015]
Natural substrates and products in Pseudomonas aeruginosa ATCC 15692: N-formimidoyl-L-glutamate + H2O -> L-glutamate + formamide [Fedorov 2015]

Natural substrates and products in Bacillus subtilis SH-11: N-formimidoyl-L-glutamate + H2O -> L-glutamate + formamide [Kaminskas 1970]

Protein in Vibrio cholerae ATCC 39315: hutG (Q9KSQ2) [Veeraragavan 2017]

References:
[Kaminskas 1970] Kaminskas, E.; Kimhi, Y.; Magasanik, B. Urocanase and N-formimino-L-glutamate formiminohydrolase of Bacillus subtilis, two enzymes of the histidine degradation pathway (1970), J. Biol. Chem., 245, 3536-3544.
[Consevage 1985] Consevage, M.W.; Porter, R.D.; Phillips, A.T. Cloning and expression in Escherichia coli of histidine utilization genes from Pseudomonas putida (1985), J. Bacteriol., 162, 138-146.
[Cooperman 1985] Cooperman, J.M. Formimino-L-glutamate (1985), Methods Enzym. Anal. , 3rd Ed. (Bergmeyer, H. U. , ed. ), 8, 514-521.
[Smith 1971] Smith, G.R.; Halpern, Y.S.; Magasanik, B. Genetic and metabolic control of enzymes responsible for histidine degradation in Salmonella typhimurium. 4-imidazolone-5-propionate amidohydrolase and N-formimino-L-glutamate formiminohydrolase (1971), J. Biol. Chem., 246, 3320-3329.
[Hu 1987] Hu, L.; Mulfinger, L.M.; Phillips, A.T. Purification and properties of formylglutamate amidohydrolase from Pseudomonas putida (1987), J. Bacteriol., 169, 4696-4702.
[Lund 1965] Lund, P.; Magasanik, B. N-Formimino-L-glutamate formiminohydrolase of Aerobacter aerogenes (1965), J. Biol. Chem., 240, 4316-4319.
[Magasanik 1971] Magasanik, B.; Kaminskas, E.; Kimhi, Y. N-Formimino-L-glutamate formiminohydrolase (Bacillus subtilis) (1971), Methods Enzymol., 17, 57-62.
[Bowden 1982] Bowden, G.; Mothibeli, M.A.; Robb, F.T.; Woods, D.R. Regulation of hut enzymes and extracellular protease activities in Vibrio alginolyticus hut mutants (1982), J. Gen. Microbiol., 128, 2041-2045.
[Schlesier 1982] Schlesier, M.; Friedrich, B. Histidine utilization by Alcaligenes eutrophus: regulation of histidase formation under heterotrophic conditions of growth (1982), Arch. Microbiol., 132, 254-259.
[Bodasing 1983] Bodasing, S.J.; Robb, F.T.; Woods, D.R. Regulation of nitrogen catabolic enzymes in Vibrio alginolyticus (1983), FEMS Microbiol. Lett., 19, 175-177.
[Hai 2013] Hai, Y.; Dugery, R.J.; Healy, D.; Christianson, D.W. Formiminoglutamase from Trypanosoma cruzi is an arginase-like manganese metalloenzyme (2013), Biochemistry, 52, 9294-9309.
[Veeraragavan 2017] Veeraragavan, V.; Radhakrishnan, N.; Chidambaram, R. Predicting the biodegradability nature of imidazole and its derivatives by modulating two histidine degradation enzymes (urocanase and formiminoglutamase) activities (2017), Asian J. Pharm. Clin. Res., 10, 383-386 .
[Fedorov 2015] Fedorov, A.; Martํ-Arbona, R.; Nemmara, V.; Hitchcock, D.; Fedorov, E.; Almo, S.; Raushel, F. Structure of N-formimino-L-glutamate iminohydrolase from Pseudomonas aeruginosa (2015), Biochemistry, 54, 890-897 .